tubastatin A
Mus musculus, Comparative Toxicogenomics Database, MeSH C553587

Tubastatin A results in decreased expression of protein:
- Cd274 (PMID 26775640)

Tubastatin A results in decreased activity of protein:
- Hdac6 (PMID 26775640)

Tubastatin A results in decreased phosphorylation of protein:
- Stat3 (PMID 26775640)

Interactions in context:
- tubastatin A affects the reaction [PDK1 protein affects the abundance of Cyclic AMP] (PMID 28887310)
